2-trans, 4-cis-undecadienoyl-CoA (cpd33720) in ModelSEED biochemistry

formula C32H48N7O17P3S, charge -4, mass 927.749; SMILES CCCCCC/C=C\C=C\C(=O)SCCNC(=O)CCNC(=O)[C@H](O)C(C)(C)COP(=O)([O-])OP(=O)([O-])OC[C@H]1O[C@@H](n2cnc3c(N)ncnc32)[C@H](O)[C@@H]1OP(=O)([O-])[O-]; InChIKey SZKPLUULGGERFD-NFPSBOAPSA-J

Synonyms: (2E,4Z)-undeca-2,4-dienoyl-CoA; 2E, 4Z-undecadienoyl-CoA

MetaCyc CPD-15654

Formed in:
- O2 + 4-cis-undecenoyl-CoA => H2O2 + 2-trans, 4-cis-undecadienoyl-CoA (rxn47206)
Consumed in:
- NADPH + H+ + 2-trans, 4-cis-undecadienoyl-CoA => NADP + (3E)-undec-3-enoyl-CoA (rxn45576)